A biosynthetic gene cluster
Organism: Fischerella sp. TAU (NCBI taxon 1930928)
Biosynthetic class: other ('Alkaloid')
Locus: KY026488.1
Annotation: completeness unknown, quality questionable.

Genes, in cluster order
- filA1 (APZ79574.1; 151 aa, + strand): FilA1
- filA2 (APZ79575.1; 397 aa, + strand): FilA2. predicted role: transport
- filA3 (APZ79576.1; 388 aa, + strand): FilA3
- filB1 (APZ79577.1; 316 aa, - strand): FilB1
- filB2 (APZ79578.1; 285 aa, - strand): FilB2
- filC1 (APZ79579.1; 227 aa, - strand): FilC1
- filB3 (APZ79580.1; 362 aa, - strand): FilB3
- filC2 (APZ79581.1; 230 aa, - strand): FilC2
- filC3 (APZ79582.1; 233 aa, - strand): FilC3
- filC4 (APZ79583.1; 228 aa, - strand): FilC4
- filB4 (APZ79584.1; 363 aa, - strand): FilB4
- filB5 (APZ79585.1; 360 aa, - strand): FilB5
- filB6 (APZ79586.1; 359 aa, - strand): FilB6
- filD1 (APZ79587.1; 343 aa, - strand): FilD1. predicted role: biosynthetic; domains orf2_PTase
- filE1 (APZ79588.1; 412 aa, - strand): FilE1
- filE2 (APZ79589.1; 346 aa, - strand): FilE2. predicted role: biosynthetic, additional
- filF1 (APZ79590.1; 238 aa, + strand): FilF1. predicted role: regulatory
- filF2 (APZ79591.1; 244 aa, - strand): FilF2
- filG1 (APZ79592.1; 192 aa, + strand): FilG1
- filE3 (APZ79593.1; 406 aa, + strand): FilE3
- filH1 (APZ79594.1; 319 aa, + strand): FilH1. predicted role: biosynthetic, additional; domains DIT1_PvcA
- filH2 (APZ79595.1; 331 aa, + strand): FilH2. predicted role: biosynthetic, additional; domains DIT1_PvcA
- filH3 (APZ79596.1; 273 aa, + strand): FilH3. predicted role: biosynthetic, additional; domain order TauD
- filD2 (APZ79597.1; 309 aa, + strand): FilD2. predicted role: biosynthetic; domains orf2_PTase
- filE4 (APZ79598.1; 647 aa, + strand): FilE4. predicted role: biosynthetic, additional; domains DXP_synthase_N, TPP_enzyme_C
- filE5 (APZ79599.1; 408 aa, + strand): FilE5
- filI1 (APZ79600.1; 301 aa, + strand): FilI1
- filI2 (APZ79601.1; 734 aa, + strand): FilI2. predicted role: biosynthetic, additional
- filI3 (APZ79602.1; 283 aa, + strand): FilI3
- filI4 (APZ79603.1; 270 aa, + strand): FilI4
- filI5 (APZ79604.1; 415 aa, + strand): FilI5. predicted role: biosynthetic, additional; domains PALP
- filI6 (APZ79605.1; 365 aa, + strand): FilI6
- filG2 (APZ79606.1; 214 aa, + strand): FilG2. predicted role: biosynthetic, additional

References: PMID 28288107

This cluster makes ambiguine P (MIBiG BGC0001501).

Compounds
- ambiguine P: C25H29NO, 359.2249 Da; SMILES C[C@@]1(CC[C@@]2(O)C3=C1C=CC(C)(C)C1=C3C3=C(N1)C=CC=C3C2(C)C)C=C; bioactivity: antibacterial, antifungal, cytotoxic; database ids npatlas:NPA010396